Signed pathway graph from BioCarta. Organism: Homo sapiens.

- CDC42 activates or gives rise to (+) MAP3K9
- HRAS activates or gives rise to (+) RAC1
- RAC1 activates or gives rise to (+) MAP3K9; MAP3K1
- MAP3K1 activates or gives rise to (+) MAP2K4
- MAP3K9 activates or gives rise to (+) MAP2K6; MAP2K4
- MAP2K4 activates or gives rise to (+) MAPK14
- MAP3K5 activates or gives rise to (+) MAP2K6
- NR2C2 activates or gives rise to (+) MAP2K6
- MAP2K6 activates or gives rise to (+) MAPK14
- SB203580 activates or gives rise to (+) MAPK14
- MAPK14 activates or gives rise to (+) ELK1; STAT1; MAPKAPK2; ATF2; MAPK14; RPS6KA5; MKNK1; MEF2; MAPKAPK5; MYC; MAX; PLA2G1B; DDIT3
- MAPKAPK5 activates or gives rise to (+) HSPB1
- RPS6KA5 activates or gives rise to (+) CREB1; Histone H3; HMGN1
- MAPKAPK2 activates or gives rise to (+) MAPKAPK2; HSPB1

Genes (25): ATF2, CDC42, CREB1, DDIT3, ELK1, HMGN1, HRAS, HSPB1, MAP2K4, MAP2K6, MAP3K1, MAP3K5, MAP3K9, MAPK14, MAPKAPK2, MAPKAPK5, MAX, MEF2A, MKNK1, MYC, NR2C2, PLA2G1B, RAC1, RPS6KA5, STAT1

Pathway: p38 mapk signaling pathway